MetaCyc pathway: ajugose biosynthesis I (galactinol-dependent)

2 reactions in ModelSEED biochemistry, ordered through shared intermediates.

1. rxn24750 | RXN-8284.c | Galactinol + Stachyose <=> L-Inositol + Verbascose | EC 2.4.1.-; dG'0 -1.3 +/- 0.2 kcal/mol (eQuilibrator)
2. rxn24754 | RXN-8288.c | Galactinol + Verbascose <=> L-Inositol + Ajugose | EC 2.4.1.-; dG'0 -1.2 +/- 0.3 kcal/mol (eQuilibrator)

Classes: Oligosaccharide Biosynthesis; Carbohydrate Biosynthesis